maltose degradation

Organisms with evidence: Lactococcus lactis, Escherichia coli str. K-12 substr. MG1655, Pyrococcus sp. ST04
Source: MetaCyc

Identifier: MALTOSECAT-PWY
Synonyms: maltose catabolism
Pathway class: Sugar Degradation
Expected taxonomic range: Bacteria
Key reactions: maltose phosphorylase

Steps:
1. phosphate + maltose => β-D-glucopyranose 1-phosphate + D-glucopyranose (EC 2.4.1.8; MALTOSE-PHOSPHORYLASE-RXN)
   enzyme: maltose phosphorylase, gene not recorded
   enzyme: maltose phosphorylase [Lactococcus lactis], encoded by malP
2. β-D-glucopyranose 1-phosphate <=> β-D-glucose 6-phosphate (EC 5.4.2.6; BETA-PHOSPHOGLUCOMUTASE-RXN)
   enzyme: β-phosphoglucomutase, gene not recorded; cofactors: glucose-1,6-bisphosphate; activated by Mn2+ (allosteric), Mg2+ (allosteric), Co2+ (allosteric); inhibited by Ca2+, fluoride, arsenate
   enzyme: β-phosphoglucomutase, gene not recorded; cofactors: Mn2+
   enzyme: β-phosphoglucomutase [Lactococcus lactis], encoded by pgmB (LL0429)
   enzyme: β-phosphoglucomutase [Escherichia coli], encoded by ycjU (b1317); cofactors: Mg2+; located in cytosol
   enzyme: β-phosphoglucomutase [Pyrococcus sp. ST04], encoded by β-pgm (I3RFR5); cofactors: Mg2+

Genes (4): malP, pgmB, ycjU, β-pgm
